Slc2a8 (MGI:MGI:1860103)
Organism: Mus musculus
Type: Gene Ontology causal activity model

Annotated activities:
- Slc2a8 has D-glucose binding [PMID 10821868]
- Slc2a8 has D-glucose transmembrane transporter activity [PMID 10821868]
- Slc2a8 has fructose uniporter activity [PMID 10671487]
- Slc2a8 has galactose transmembrane transporter activity [PMID 10671487]
- Slc2a8 acts causally upstream of or within response to hypoxia [PMID 11689004]
- Slc2a8 acts causally upstream of or within fructose transmembrane transport [PMID 10671487]
- Slc2a8 acts causally upstream of or within glucose metabolic process [PMID 11689004]
- Slc2a8 acts causally upstream of or within insulin receptor signaling pathway [PMID 10860996]
- Slc2a8 acts causally upstream of or within D-glucose transmembrane transport [PMID 10821868]
- Slc2a8 acts causally upstream of or within galactose transmembrane transport [PMID 10671487]
Other statements:
- Slc2a8 (located in plasma membrane) [PMID 10821868]